A biochemical reaction

## Equation
S-Adenosyl-L-methionine + (S)-6-O-Methylnorlaudanosoline <=> S-Adenosyl-L-homocysteine + (S)-Norreticuline

## Compounds
* S-Adenosyl-L-methionine (C00019, C15H22N6O5S)
* S-Adenosyl-L-homocysteine (C00021, C14H20N6O5S)
* (S)-6-O-Methylnorlaudanosoline (C06517, C17H19NO4)
* (S)-Norreticuline (C06520, C18H21NO4)

## Substrate-product pairs
* S-Adenosyl-L-methionine / S-Adenosyl-L-homocysteine (RC00003)
* (S)-6-O-Methylnorlaudanosoline / (S)-Norreticuline (RC00392)

## Pathways
* Isoquinoline alkaloid biosynthesis (map00950)
* Biosynthesis of secondary metabolites (map01110)

The reaction described above: S-adenosyl-L-methionine:3'-hydroxy-N-methyl-(S)-coclaurine 4'-O-methyltransferase
KEGG reaction R05212

## Enzymes
* 3'-hydroxy-N-methyl-(S)-coclaurine 4'-O-methyltransferase (EC 2.1.1.116)

## Orthologs
* 3'-hydroxy-N-methyl-(S)-coclaurine 4'-O-methyltransferase (K13386)
